Caption: Regulation of glycogen metabolism in liver by GLUT2. The insulin-independent GLUT2 facilitates glucose transport across the cell membranes. Sodium-glucose cotransporter (SGLT) transport activity can be regulated by protein kinases including PKA (protein kinase A) and PKC (protein kinase C). PKA activation positively regulates SGLT1 expression and activity. Increased glucose concentration causes conformational change and activation of glucokinase (GK), which phosphorylates glucose to glucose-6-phosphate (G6P) and serves as a substrate for glycogen synthesis or glycolysis. In hepatic glycogen metabolism, G6P serves as the central intermediate. During glycolysis, utilization of G6P provides energy in the form of pyruvate, NADH and ATP. Acetyl-CoA produced from pyruvate, enters the mitochondrial tricarboxylic acid cycle (TCA). During fasting, G6P serves as a substrate for synthesis of glucose during gluconeogenesis or glycogenolysis. Glycogen phosphorylase (GP) catalyze glycogenolysis, activated by AMP or PKA, and inhibited by insulin. GSK-3β (a serine/threonine kinase) is a downstream element of PI3K/AKT pathway, whose activity can be inhibited by protein kinase B (PKB)-mediated phosphorylation at Ser9 of GSK-3β. Glycogen synthase (GS) is phosphorylated and inactivated by GSK3. SGLT: sodium-glucose cotransporter; G: glucose. Green arrows (stimulation); Red arrows (inhibition); Green Sp (phosphorylated serine): activating phosphorylation; Red Sp: inhibiting phosphorylation. Dashed lines indicate many steps not listed in the gluconeogenesis and glycogenolysis pathways to glucose.
Paper: Fanconi–Bickel Syndrome: A Review of the Mechanisms That Lead to Dysglycaemia. Sanaa Sharari, et al. Int J Mol Sci. 2020 Sep;21(17):6286. PMC7504390, F2
Pathway figure: Glycogen metabolism in liver by GLUT2
